Itgav+Itgb1
Organism: Mus musculus

Ligands in cell-cell communication lists:
1. Fn1 (Fibronectin): listed by Baccin 2020, CellChatDB v2, LIANA mouse consensus; FN1 signalling; ecm-receptor; KEGG: mmu04512; ecm ligand; curators' verdict: correct; PMID 16988024
2. Spp1 (Osteopontin): listed by Baccin 2020, CellChatDB v2, LIANA mouse consensus; SPP1 signalling; secreted signaling; ecm ligand; curators' verdict: correct; PMID 21907263, 16988024
3. Jam2 (Junctional adhesion molecule B): listed by CellChatDB v2, LIANA mouse consensus; JAM signalling; cell-cell contact; KEGG: mmu04514
4. Vtn (Vitronectin): listed by CellChatDB v2, LIANA mouse consensus; VTN signalling; ecm-receptor; KEGG: mmu04512
5. Dspp (Dentin sialophosphoprotein): listed by CellChatDB v2; DSPP signalling; ecm-receptor; KEGG: mmu04512
6. Tgfb1 (Transforming growth factor beta-1 proprotein): listed by Baccin 2020; Cytokine; secreted ligand; curators' verdict: correct; PMID 16258727